Heterolactic fermentation in Lacticaseibacillus casei
Subsystem of Koduru2022 - Lactobacillus casei subsp. casei ATCC 393 (BioModels MODEL2210190001), a genome-scale metabolic model of Lacticaseibacillus casei. It holds 8 reactions and 9 genes.

reaction | equation | compartment | EC | gene rule | PMID
ACKr: acetate kinase | Acetate + ATP <=> Acetyl phosphate + ADP | cytoplasm | 2.7.2.1 | COBRAProtein54 [LBCZ_RS00515] or COBRAProtein55 [LBCZ_RS10075] | -
FUM: fumarase | Fumarate + H2O <=> L-Malate | cytoplasm | 4.2.1.2 | COBRAProtein245 [LBCZ_RS11080] | -
MALLAC: malolactic enzyme | H+ + L-Malate => CO2 + L-Lactate | cytoplasm | 4.1.1.101 | COBRAProtein381 [LBCZ_RS02685] | -
G6PDHy: glucose 6-phosphate dehydrogenase | D-Glucose 6-phosphate + Nicotinamide adenine dinucleotide phosphate <=> 6-phospho-D-glucono-1,5-lactone + H+ + Nicotinamide adenine dinucleotide phosphate - reduced | cytoplasm | 1.1.1.49 | COBRAProtein252 [LBCZ_RS02840] | -
PGL: 6-phosphogluconolactonase | 6-phospho-D-glucono-1,5-lactone + H2O => 6-Phospho-D-gluconate + H+ | cytoplasm | 3.1.1.31 | COBRAProtein452 [LBCZ_RS04150] | -
GND: phosphogluconate dehydrogenase | 6-Phospho-D-gluconate + Nicotinamide adenine dinucleotide phosphate => CO2 + Nicotinamide adenine dinucleotide phosphate - reduced + D-Ribulose 5-phosphate | cytoplasm | 1.1.1.44 | COBRAProtein326 [LBCZ_RS07995] or COBRAProtein325 [LBCZ_RS00900] | -
RPE: ribulose 5-phosphate 3-epimerase | D-Ribulose 5-phosphate <=> D-Xylulose 5-phosphate | cytoplasm | 5.1.3.1 | COBRAProtein519 [LBCZ_RS07690] | -
G6PBDH: beta-D-Glucose-6-phosphate:NADP+ 1-oxoreductase | beta-D-glucose 6-phosphate + Nicotinamide adenine dinucleotide phosphate <=> 6-phospho-D-glucono-1,5-lactone + H+ + Nicotinamide adenine dinucleotide phosphate - reduced | cytoplasm | 1.1.1.49 | COBRAProtein252 [LBCZ_RS02840] | -